Pathway figure: Hindlimb transcriptional regulatory pathway genes suggested to be important in talipes equinovarus pathogenesis
Paper: Copy number analysis of 413 isolated talipes equinovarus patients suggests role for transcriptional regulators of early limb development. David M Alvarado, et al. Eur J Hum Genet. 2013 Apr;21(4):373-380. PMC3598331, F4
Possible Homo sapiens genes, matched automatically to the figure's text: RIPPLY2, PITX1, TBX4, CHD1

Caption: Hindlimb transcriptional regulatory pathway genes suggested to be important in talipes equinovarus pathogenesis. Three hindlimb specific genes (PITX1, TBX4 and HOXC) and their transcriptional regulators (UTX, CHD1 and RIPPLY2) are contained within CNVs that segregate with talipes equinovarus, suggesting an important role for these genetic pathways in talipes equinovarus etiology.
